Relations of Homo sapiens PNPLA4 in Recon X, through Pathway Commons
The pairs below are inferred automatically from reactions and complexes. Any citations are for those, not for the pair itself.

PNPLA4 catalyses a step that follows the step catalysed by LRAT [PMID 1503811, 14596594, 15474300, 15955102].
PNPLA4 catalyses a step that precedes the step catalysed by LRAT [PMID 1503811, 14596594, 15474300, 15955102]; RDH10 [PMID 1503811, 12226107, 12372410, 12407145, 15258582, 15322982 and 1 more]; RDH11 [PMID 1503811, 12226107, 12372410, 12407145, 15258582, 15322982 and 1 more]; RDH12 [PMID 1503811, 12226107, 12372410, 12407145, 15258582, 15322982 and 1 more]; RDH14 [PMID 1503811, 12226107, 12372410, 12407145, 15258582, 15322982 and 1 more]; RDH16 [PMID 1503811, 10329026, 12226107, 12534290, 15955102]; RDH5 [PMID 1503811, 10329026, 12226107, 12534290, 15955102]; RDH8 [PMID 1503811, 12226107, 12372410, 12407145, 15258582, 15322982 and 1 more].
PNPLA4 controls production of retinol [PMID 1503811, 15955102].